Lipopolysaccharide (LPS) modification pathways contributing to polymyxin resistance in Gram-negative bacteria
The Public Health Risks of Colistin Resistance in Dogs and Cats: A One Health Perspective Review. Juliana Menezes, et al. Antibiotics (Basel). 2025 Dec;14(12). PMC12729578, F1

Schematic overview of lipopolysaccharide (LPS) modification pathways contributing to polymyxin resistance in Gram-negative bacteria. Gram-negative bacteria can detect a variety of environmental signals—such as exposure to polymyxins and other cationic antimicrobial peptides, low Ca2+ or Mg2+ availability, high Fe3+ concentrations, or acidic pH—which stimulate the histidine kinases PmrB and PhoQ (denoted by star symbols). Phosphorylation-dependent activation steps are indicated with dashed arrows, while thick arrows illustrate the downstream effects. Signal transduction through the PmrA–PmrB and PhoP–PhoQ two-component systems triggers expression of the pmrCAB and arnBCADTEF operons, respectively. The pmrCAB encodes enzymes that attach pEtN to lipid A, while arnBCADTEF operon mediates the synthesis and transfer of 4-amino-4-deoxy-L-arabinose (L-Ara4N) to lipid A. These chemical modifications, carried out by pEtN transferase and L-Ara4N formyltransferase (thick arrows), reduce the binding affinity of colistin for the bacterial membrane. Loss-of-function mutations in mgrB, a negative regulator of PhoP–PhoQ, abolish feedback inhibition, causing constitutive phoP–phoQ expression and overproduction of L-Ara4N. In addition, plasmid-borne mcr genes encode pEtN transferases that replicate the chromosomal pEtN modification pathway but enable its rapid dissemination between bacterial species via horizontal gene transfer
